Pathway figure: Model depicting RICT-1 regulation of longevity through a Met-C-mitophagy axis
Paper: RICTOR regulates an interspecies crosstalk that influences longevity through a novel methionine cycle-mitophagy axis. Simran Motwani, et al. bioRxiv. 2025 Jul 14;NA(NA). PMC12338559, F10
Candidate Caenorhabditis elegans genes, from OCR of the figure and alias matching: mtrr-1, metr-1, mthf-1, sams-1, cbs-1, cbs-2, cbl-1, rict-1, cth-1, cth-2, pccb-1, mce-1, mmcm-1, suca-1, sucg-1

Caption: The rict-1(ft7) worms fed on B12 or Met-rich diets display an increased osmotic stress tolerance and lifespan. Mechanistically, in the absence of RICT-1, the flux through the Met-C increases, resulting in an increased production of Met-C intermediates. This, in turn, leads to enhanced flow of Hcy into the transsulfuration pathway. This metabolic rerouting boosts levels of succinyl-CoA and succinate. Altogether, this results in fragmented mitochondria and enhanced mitophagy, ultimately contributing to osmotic stress tolerance and longevity benefits. Created in BioRender
